Possible Homo sapiens genes, matched automatically to the figure's text: C2, PI3, CSH2, INPP4B, PTEN, PDK1, BTK, ITK, TEC, TSC2, TSC1, RHEB, RHO

Caption: (A) Schematic overview of the major synthesis and degradation pathways for PtdIns-3-P (PI3P), PtdIns-3,4-P2 and PtdIns-3,4,5-P3. The classes of PI3K (I, II, or III) that mediate reactions are indicated. Lipid phosphatases are in red. INPP4B, inositol polyphosphate-4-phosphatase, type II.(B) Domain structure of class I PI3K catalytic and regulatory subunits. ABD, adaptor-binding domain; RBD, Ras-binding domain; BH, breakpoint cluster region homology.(C) Diagram of the intramolecular interactions between class IA catalytic and regulatory subunits (p110α and p85α are displayed as well studied examples). Tight binding of the ABD to iSH2 confers stability to p110α. The other contacts shown in blue block arrows diminish basal activity and are relieved upon regulatory subunits binding to pTyr. Cancer-associated activating mutations are shown in green. SHORT syndrome mutation in p85α (R649W) is in purple.(D) Brief summary of key PI3K effectors: PDK-1, AKT, TEC family kinases, and GEFs/GAPs for small GTPases. AKT has many other important substrates not shown here (). The specific GEFs that mediate PI3K-dependent Rac activation to promote motility and aldolase release are not known.
Paper: The PI3K pathway in human disease. David A. Fruman, et al. Cell. ;170(4):605-635. PMC5726441, F1
Pathway figure: PI3K pathway in human disease
